Organism: Homo sapiens

Regulation collected from pathway and interaction resources:
1. ASAP2 (Arf-GAP with SH3 domain, ANK repeat and PH domain-containing protein 2) activates [this gene product] [HPRD, SIGNOR; PMID 10022920, 10749932]
2. Signalling regulators without a cited paper, each activates [this gene product]: CYTH3 [Wang]
3. Binding partners, no direction known: ARFIP2 [HINT, HPRD, Lit-BM-17, SPIKE; PMID 11478794, 9038142, 16189514]; PIP5K1A [HPRD, SPIKE; PMID 10589680, 16189514]; RAB11FIP3 [HINT, HPRD; PMID 16148947, 17030804, 18685082, 10593962, 11535061]

Intercellular roles and location: intracellular

Target: ARF5
Identifier: P84085
Protein name: ADP-ribosylation factor 5